Kinetic measurements of one enzymatic reaction
Homo sapiens: carboxylesterase (EC 3.1.1.1), CES2 (O00748). Source: Characterization of pyrethroid hydrolysis by the human liver carboxylesterases hCE-1 and hCE-2 (PMID 16359636).
  forward direction; tissue liver; rate law Michaelis-Menten; recombinant; pH 8, 37 °C; Km((S)-alpha-Cyano(6-methoxy-2-naphthyl)-methyl-(1R)-trans-3-(2,2-dichlorovinyl)-2,2-dimethylcyclopropane carboxylate) 2.8e-06 ± 1e-07 M, kcat 0.008 ± 0.0005 s^-1, kcat/Km((S)-alpha-Cyano(6-methoxy-2-naphthyl)-methyl-(1R)-trans-3-(2,2-dichlorovinyl)-2,2-dimethylcyclopropane carboxylate) 2833 ± 166.7 M^-1 s^-1
Homo sapiens: carboxylesterase (EC 3.1.1.1), CES1 (P23141). Source: Characterization of pyrethroid hydrolysis by the human liver carboxylesterases hCE-1 and hCE-2 (PMID 16359636).
  forward direction; tissue liver; rate law Michaelis-Menten; recombinant; pH 8, 37 °C; Km((S)-alpha-Cyano(6-methoxy-2-naphthyl)-methyl-(1R)-trans-3-(2,2-dichlorovinyl)-2,2-dimethylcyclopropane carboxylate) 7e-07 ± 4e-07 M, kcat/Km((S)-alpha-Cyano(6-methoxy-2-naphthyl)-methyl-(1R)-trans-3-(2,2-dichlorovinyl)-2,2-dimethylcyclopropane carboxylate) 1.1e+05 ± 500 M^-1 s^-1, kcat 0.07333 ± 0.01 s^-1

Reaction: H2O + (S)-alpha-Cyano(6-methoxy-2-naphthyl)-methyl-(1R)-trans-3-(2,2-dichlorovinyl)-2,2-dimethylcyclopropane carboxylate <-> (1R)-trans-3-(2,2-Dichlorovinyl)-2,2-dimethylcyclopropane carboxylate + (S)-alpha-Cyano(6-methoxy-2-naphthyl)-methanol (SABIO-RK)